Oxytocin signaling pathway
Signed signalling graph, receptors to effectors. Organism: Homo sapiens.

- OXT activates (+) OXTR
- OXTR activates (+) GNAS; RHOA; CACNG3; GNAQ; GNAI1
- GNAI1 (any of GNAI1, GNAI2, GNAI3, GNAO1) activates (+) PLCB1; PIK3R5; SRC; KCNJ3
- GNAI1 (any of GNAI1, GNAI2, GNAI3, GNAO1) inhibits (-) ADCY1
- KCNJ3 (any of KCNJ3, KCNJ5, KCNJ6, KCNJ9) activates (+) Voltage-gated channel
- SRC activates (+) EGFR
- PIK3R5 (any of PIK3R5, PIK3CA, PIK3CB, PIK3CD, PIK3CG, PIK3R1, PIK3R2, PIK3R3) activates (+) EGFR
- PLCB1 (any of PLCB1, PLCB2, PLCB3, PLCB4) activates (+) EGFR
- EGFR activates (+) MAPK1
- MAPK1 (any of MAPK1, MAPK3) activates (+) CDKN1A
- CDKN1A activates (+) Cell cycle
- GNAQ activates (+) PLCB1; HRAS
- GNAQ inhibits (-) KCNJ2
- KCNJ2 (any of KCNJ2, KCNJ4, KCNJ12, KCNJ14) activates (+) Voltage-gated channel
- HRAS (any of HRAS, KRAS, NRAS) activates (+) RAF1
- PLCB1 (any of PLCB1, PLCB2, PLCB3, PLCB4) activates (+) diglyceride; 1D-myo-inositol 1,4,5-trisphosphate
- 1D-myo-inositol 1,4,5-trisphosphate activates (+) ITPR1
- ITPR1 (any of ITPR1, ITPR2, ITPR3) activates (+) calcium atom
- calcium atom activates (+) PRKCA; CALML6
- CALML6 (any of CALML6, CALML5, CALM1, CALM2, CALM3, CALML3) activates (+) CAMK1D; CAMKK2; PPP3CA; MYLK4
- MYLK4 (any of MYLK4, MYLK, MYLK2, MYLK3) activates (+) MYL9 ACTB
- PPP3CA (any of PPP3CA, PPP3CB, PPP3CC, PPP3R1, PPP3R2) activates (+) NFATC1
- NFATC1 (any of NFATC1, NFATC2, NFATC3, NFATC4) activates (+) RGS2; RCAN1; PTGS2
- PTGS2 activates (+) Fatty acid biosynthesis
- RGS2 activates (+) Translation regulation
- CAMKK2 (any of CAMKK2, CAMKK1) activates (+) PRKAG2
- PRKAG2 (any of PRKAG2, PRKAG3, PRKAA1, PRKAA2, PRKAB1, PRKAB2, PRKAG1) activates (+) Fatty acid biosynthesis
- CAMK1D (any of CAMK1D, CAMK1G, CAMK4, CAMK2A, CAMK2B, CAMK2D, CAMK2G, CAMK1) activates (+) NOS3
- NOS3 activates (+) nitric oxide
- nitric oxide activates (+) GUCY1A2
- GUCY1A2 (any of GUCY1A2, GUCY1A1, GUCY1B1) activates (+) 3',5'-cyclic GMP
- diglyceride activates (+) PRKCA
- PRKCA (any of PRKCA, PRKCB, PRKCG) activates (+) RAF1; 101930123; CD38
- CD38 activates (+) cyclic ADP-beta-D-ribose
- cyclic ADP-beta-D-ribose activates (+) TRPM2; RYR1
- RYR1 (any of RYR1, RYR2, RYR3) activates (+) Calcium channel
- TRPM2 activates (+) Calcium channel
- 101930123 (any of 101930123, EEF2K) inhibits (-) EEF2
- EEF2 activates (+) Elongation factor
- RAF1 activates (+) MAP2K1
- MAP2K1 (any of MAP2K1, MAP2K2) activates (+) MAPK1
- MAPK1 (any of MAPK1, MAPK3) activates (+) PLA2G4B; PTGS2; JUN; FOS; MEF2C; CCND1; ELK1
- PLA2G4B (any of PLA2G4B, PLA2G4E, PLA2G4F, PLA2G4D, PLA2G4A, PLA2G4C, JMJD7-PLA2G4B) activates (+) arachidonic acid
- CACNG3 (any of CACNG3, CACNG2, CACNG5, CACNG4, CACNA2D3, CACNG8, CACNG7, CACNG6, CACNA1C, CACNA1D, CACNA1F, CACNA1S, CACNA2D1, CACNB1, CACNB2, CACNB3, CACNB4, CACNG1, CACNA2D2, CACNA2D4) activates (+) Calcium channel
- RHOA activates (+) ROCK1
- ROCK1 (any of ROCK1, ROCK2) inhibits (-) PPP1R12A
- PPP1R12A (any of PPP1R12A, PPP1R12B, PPP1R12C, PPP1CA, PPP1CB, PPP1CC) activates (+) MYL9 ACTB
- GNAS activates (+) ADCY1
- ADCY1 (any of ADCY1, ADCY2, ADCY3, ADCY5, ADCY6, ADCY7, ADCY8, ADCY9, ADCY4) activates (+) 3',5'-cyclic AMP
- 3',5'-cyclic AMP activates (+) PRKACA
- PRKACA (any of PRKACA, PRKACB, PRKACG) activates (+) Angiogenesis
- MAP2K5 activates (+) MAPK7
- MAPK7 activates (+) PTGS2; JUN; FOS; MEF2C; CCND1; ELK1
- ELK1 activates (+) Transcription regulation
- CCND1 activates (+) Cell cycle
- MEF2C activates (+) Neurogenesis
- JUN activates (+) Transcription regulation
- Atrial natriuretic peptide activates (+) NPR1
- NPR1 (any of NPR1, NPR2) activates (+) 3',5'-cyclic GMP

Genes (158): 101930123, ACTB, ACTG1, ADCY1, ADCY2, ADCY3, ADCY4, ADCY5, ADCY6, ADCY7, ADCY8, ADCY9, CACNA1C, CACNA1D, CACNA1F, CACNA1S, CACNA2D1, CACNA2D2, CACNA2D3, CACNA2D4, CACNB1, CACNB2, CACNB3, CACNB4, CACNG1, CACNG2, CACNG3, CACNG4, CACNG5, CACNG6, CACNG7, CACNG8, CALM1, CALM2, CALM3, CALML3, CALML5, CALML6, CAMK1, CAMK1D, CAMK1G, CAMK2A, CAMK2B, CAMK2D, CAMK2G, CAMK4, CAMKK1, CAMKK2, CCND1, CD38, CDKN1A, EEF2, EEF2K, EGFR, ELK1, FOS, GNAI1, GNAI2, GNAI3, GNAO1, GNAQ, GNAS, GUCY1A1, GUCY1A2, GUCY1B1, HRAS, ITPR1, ITPR2, ITPR3, JMJD7-PLA2G4B, JUN, KCNJ12, KCNJ14, KCNJ2, KCNJ3, KCNJ4, KCNJ5, KCNJ6, KCNJ9, KRAS, MAP2K1, MAP2K2, MAP2K5, MAPK1, MAPK3, MAPK7, MEF2C, MYL6, MYL6B, MYL9, MYLK, MYLK2, MYLK3, MYLK4, NFATC1, NFATC2, NFATC3, NFATC4, NOS3, NPR1, NPR2, NRAS, OXT, OXTR, PIK3CA, PIK3CB, PIK3CD, PIK3CG, PIK3R1, PIK3R2, PIK3R3, PIK3R5, PLA2G4A, PLA2G4B, PLA2G4C, PLA2G4D, PLA2G4E, PLA2G4F, PLCB1, PLCB2, PLCB3, PLCB4, PPP1CA, PPP1CB, PPP1CC, PPP1R12A, PPP1R12B, PPP1R12C, PPP3CA, PPP3CB, PPP3CC, PPP3R1, PPP3R2, PRKAA1, PRKAA2, PRKAB1, PRKAB2, PRKACA, PRKACB, PRKACG, PRKAG1, PRKAG2, PRKAG3, PRKCA, PRKCB, PRKCG, PTGS2, RAF1, RCAN1, RGS2, RHOA, ROCK1, ROCK2, RYR1, RYR2, RYR3, SRC, TRPM2